A KEGG ortholog group

## Functional classification
- KEGG Orthology (KO) > Not Included in Pathway or Brite > Unclassified: genetic information processing > Replication and repair

The ortholog described above: putative DNA methylase
KEGG ortholog K07445

## Cross-references
- COG: COG1743
